Geraniol: biotransformation pathway (enviPath, EAWAG-BBD)

Geraniol, a naturally occurring straight chain terpene alcohol, is structurally related to citronellol and differs only by the presence of an additional double bond ([http://www.ncbi.nlm.nih.gov/pubmed/681275|Cantwell et al., 1978]). Geraniol is produced by many flowering plants, including geraniums and citrus fruits, and in the scent glands of honey bees. It is used commercially for its flavor and fragrance ([http://www.ncbi.nlm.nih.gov/pubmed/16000717|Hoschle et al., 2005]). No toxicity was found in geraniol. The first steps of geraniol degradation in Pseudomonas aeruginosa, Pseudomonas citronellolis and Pseudomonas mendocina involve the oxidation of the alcohol to the corresponding aldehyde and acid (geranial and geranylate) and subsequent activation to the corresponding CoA ester geranyl-CoA ([http://www.ncbi.nlm.nih.gov/pubmed/16000717|Hoschle et al., 2005]). The citronellol and geraniol pathways converge at this point and the beta-methyl group inhibiting beta-oxidation is converted to an acetate by geranyl-CoA carboxylase. Two rounds of beta-oxidation follows the hydratization and elimination of the acetate side group to produce 3-methylcrotonyl-CoA ([http://www.ncbi.nlm.nih.gov/pubmed/16000717|Hoschle et al., 2005]).